Reaction: O2 + Reduced acceptor + Stearoyl-CoA <-> 2 H2O + Oleoyl-CoA + Acceptor (SABIO-RK)